EC 1.7.99.4: nitrate reductase (BRENDA)
Synonyms: assimilatory nitrate reductases, Cytochrome B-NR, dissimilatory nitrate reductase, NAP, NapA, NapAB, NaR, Nar-1, NarC/NarI/NarG/NarH, NarGH, nitrate reductase, nitrate reductase (acceptor), NR, periplasmic nitrate reductase, reductase, nitrate (acceptor), respiratory nitrate reductase

Rowley, G.; Hensen, D.; Felgate, H.; Arkenberg, A.; Appia-Ayme, C.; Prior, K.; Harrington, C.; Field, S.J.; Butt, J.N.; Baggs, E.; Richardson, D.J. Resolving the contributions of the membrane-bound and periplasmic nitrate reductase systems to nitric oxide and nitrous oxide production in Salmonella enterica serovar Typhimurium (2012), Biochem. J., 441, 755-762.
Organisms: Salmonella enterica subsp. enterica serovar Typhimurium
Function: physiological function (under nitrate-rich conditions, the nar and nap genes encoding a membrane-bound form and a periplasmic form of nitrate reductase, as well as NO-regulated genes encoding flavohaemoglobin, flavorubredoxin and hybrid cluster protein are induced following transition from the oxic to anoxic state, and 20% of nitrate consumed in steady-state is released as N2O when nitrite has accumulated to millimolar levels. The kinetics of nitrate consumption, nitrite accumulation and N2O production are similar to those of wild-type in nitrate-sufficient cultures of a nap mutant. Under nitrate-limited conditions, periplasmic enzyme nap, but not nar, is upregulated following transition from oxic to anoxic metabolism and very little N2O production was observedA combination of nitrate-sufficiency, nitrite accumulation and an active Nar-type nitrate reductase leads to NO and thence N2O production, and this can account for up to 20% of the nitrate catabolized)